Molecular Aspects of Moraxella catarrhalis Pathogenesis
Molecular Aspects of Moraxella catarrhalis Pathogenesis. Stefan P. W. de Vries, et al. Microbiol Mol Biol Rev. 2009 Sep;73(3):389-406. PMC2738133, F3

M. catarrhalis immune evasion strategies mediated by the UspA OMPs. (A) Inhibition of the complement system. Both UspA1 and UspA2 fulfill an important role in serum resistance, with a more dominant role for UspA2. The UspA2 protein binds the complement inhibitor C4bp, enabling M. catarrhalis to inhibit the classical complement system. UspA2 also prevents activation of the alternative complement pathway by absorbing C3 from serum. Further, UspA2 interferes with the terminal stages of the complement system, the MAC, by binding the complement regulator protein vitronectin. (B) Inhibition of the TLR2-NF-κB proinflammatory response. The UspA1 protein targets the CEACAM1 molecules on host epithelial cells. M. catarrhalis uses UspA1-mediated CEACAM1 binding to counteract the TLR2-initiated proinflammatory response. M. catarrhalis PAMP-mediated activation of TLR2 results in the recruitment of the p85α regulatory subunit of PI3K and finally the transcription of proinflammatory genes, which are regulated by NF-κB. Binding of UspA1 to CEACAM1 results in increased phosphorylation of tyrosine residues of the cytoplasmic ITIM domain of CEACAM1 and subsequently to the recruitment of SHP-1. SHP-1 inhibits the phosphorylation of p85α, thus blocking the activation of a proinflammatory response by inhibiting the activation of the PI3K-Akt-NF-κB pathway. Further details may be found in the text. GM-CSF, granulocyte-macrophage colony-stimulating factor.

Automatic matches of the figure's words to Homo sapiens gene names (unchecked): VTN, C4B, C5, C3, TLR2, CEACAM1, RAC1
